A mathematical model


Species
- Agpat6: symbol species_0; initial 0; GeneID 102247
- Etn: symbol species_1; initial 0; PubChem 700
- Pnpla2: symbol species_2; initial 0; GeneID 66853
- 2-acyl-PA: symbol species_3; initial 0
- CoA(20:0): symbol species_4; initial 0; cas 15895-27-9. AKA "Coenzyme A, S-​eicosanoate"
- CoA(18:0): symbol species_5; initial 0; cas 362-66-3. AKA "Coenzyme A, S-​octadecanoate"
- Pcyt2: symbol species_6; initial 0; GeneID 68671
- LPC: symbol species_7; initial 0. AKA "1-acyl-sn-glycero-3-phosphocholine"
- CDP-Choline: symbol species_8; initial 0; PubChem 13804
- CoA(18:0): symbol species_9; initial 0; cas 362-66-3. AKA "Coenzyme A, S-​octadecanoate"
- Pla2g1b: symbol species_10; initial 0; GeneID 18778
- Choline-P: symbol species_11; initial 0; PubChem 135437
- Chpt1: symbol species_12; initial 0; GeneID 212862
- Etn-P: symbol species_13; initial 0; PubChem 1015
- CoA(18:1): symbol species_14; initial 0
- Acyl-CoA: symbol species_15; initial 0
- PI: symbol species_16; initial 0
- CoA(20:4): symbol species_17; initial 0
- CDP-DAG: symbol species_18; initial 0
- PE-Me: symbol species_19; initial 0
- Pld1: symbol species_20; initial 0; GeneID 18805
- PE-Me2: symbol species_21; initial 0
- Ptdss2: symbol species_22; initial 0; GeneID 27388
- Cdipt: symbol species_23; initial 0; GeneID 52858
- LPE: symbol species_24; initial 0. AKA "1-acyl-sn-glycero-3-phosphoethanolamine"
- CoA(18:0): symbol species_25; initial 0; cas 362-66-3. AKA "Coenzyme A, S-​octadecanoate"
- DAG: symbol species_26; initial 0
- PC: symbol species_27; initial 0
- Ptdss1: symbol species_28; initial 0; GeneID 19210
- LCL: symbol species_29; initial 0. AKA "Lyso-cardiolipin",(not part of LipidMaps ontology)
- CoA(16:0): symbol species_30; initial 0; cas 1763-10-6. AKA "Coenzyme A, S-​hexadecanoate"
- c58bf: symbol species_31; initial 0
- Pnpla3: symbol species_32; initial 0; GeneID 116939
- Dgat2: symbol species_33; initial 0; GeneID 67800
- Chkb: symbol species_34; initial 0; GeneID 12651
- CoA(20:1): symbol species_35; initial 0
- CoA(16:0): symbol species_36; initial 0; cas 1763-10-6. AKA "Coenzyme A, S-​hexadecanoate"
- Etnk1: symbol species_37; initial 0; GeneID 75320
- CDP-Etn: symbol species_38; initial 0; PubChem 123727
- CoA: symbol species_39; initial 0; CHEBI:15346
- CoA(18:0): symbol species_40; initial 0; cas 362-66-3. AKA "Coenzyme A, S-​octadecanoate"
- Gpam: symbol species_41; initial 0; GeneID 14732
- CoA(18:0): symbol species_42; initial 0; cas 362-66-3. AKA "Coenzyme A, S-​octadecanoate"
- PA: symbol species_43; initial 0. aka phosphatidic acid
- Choline: symbol species_44; initial 0; PubChem 305
- 1-acyl-PE: symbol species_45; initial 0
- Cds1: symbol species_46; initial 0; GeneID 74596
- CoA(16:0): symbol species_47; initial 0; cas 1763-10-6. AKA "Coenzyme A, S-​hexadecanoate"
- TAG: symbol species_48; initial 0
- Dgat1: symbol species_49; initial 0; GeneID 13350
- f89c3: symbol species_50; initial 0
- CoA(16:0): symbol species_51; initial 0; cas 1763-10-6. AKA "Coenzyme A, S-​hexadecanoate"
- LPG: symbol species_52; initial 0. AKA "Lysyl-phosphatidylglycerol" (not part of LipidMaps ontology)
- 34:0 chain: symbol species_53; initial 0
- Pisd: symbol species_54; initial 0; GeneID 320951
- PPap2a: symbol species_55; initial 0; GeneID 19012
- Pcyt1a: symbol species_56; initial 0; GeneID 13026
- CoA(18:0): symbol species_57; initial 0; cas 362-66-3. AKA "Coenzyme A, S-​octadecanoate"
- 1-acyl-LPC: symbol species_58; initial 0
- Pemt: symbol species_59; initial 0; GeneID 18618
- CoA(16:0): symbol species_60; initial 0; cas 1763-10-6. AKA "Coenzyme A, S-​hexadecanoate"
- Agpat4: symbol species_61; initial 0; GeneID 68262
- Dgkz: symbol species_62; initial 0; GeneID 104418
- CoA(18:0): symbol species_63; initial 0; cas 362-66-3. AKA "Coenzyme A, S-​octadecanoate"
- PE: symbol species_64; initial 0
- 38:4 chain: symbol species_65; initial 0
- 38:0 chain: symbol species_66; initial 0
- Crls1: symbol species_67; initial 0; GeneID 66586
- 34:1 chain: symbol species_68; initial 0
- PS: symbol species_69; initial 0
- PG: symbol species_70; initial 0
- 1-acyl-LPA: symbol species_71; initial 0. aka 1-acyl-sn-glycero-3-phosphate , 1-acylglycerophosphate, lysophosphatic acid
- 32:0 chain: symbol species_72; initial 0
- 36:1 chain: symbol species_73; initial 0
- 36:0 chain: symbol species_74; initial 0
- 32:1 chain: symbol species_75; initial 0
- CL: symbol species_76; initial 0
- 36:1 chain: symbol species_77; initial 0
- LPS: symbol species_78; initial 0. AKA "1-acyl-sn-glycero-3-phospho-serine",(not part of LipidMaps ontology)
- LPI: symbol species_79; initial 0. AKA "Lysophosphatidylinositol" (not part of LipidMaps ontology)
- PGP: symbol species_80; initial 0
- CoA(18:1): symbol species_81; initial 0
- CoA(16:1): symbol species_82; initial 0. Position of double bond is unclear.
- Glycerol-3-P: symbol species_83; initial 0; PubChem 439162

Reactions
1. dafdc (biochemical reaction): PA => DAG
   catalyst: PPap2a
   PMID 25415055
2. d867b (biochemical reaction): PG + CDP-DAG => CL
   catalyst: Crls1
   PMID 25415055
3. e5ae5 (biochemical reaction): PS => PE
   catalyst: Pisd
   PMID 25415055
4. a07e3 (biochemical reaction): PC => LPC
5. id5cedd14d (biochemical reaction): PE => 1-acyl-PE
   catalyst: Pla2g1b
6. id23cf0863 (biochemical reaction): PI => LPI
7. b00fb (biochemical reaction): LPS => PS
8. e710b (biochemical reaction): Etn-P => Etn
   catalyst: Etnk1
9. e8904 (biochemical reaction): DAG => PA
   catalyst: Dgkz
10. d6482 (biochemical reaction): PE => LPE
11. a8cb1 (biochemical reaction): PE => CDP-Etn
12. fdce2 (biochemical reaction): PE => PS
   catalyst: Ptdss2
   PMID 25415055
13. d7bfc (biochemical reaction): PC => 1-acyl-LPC
   catalyst: Pla2g1b
14. dbec8 (biochemical reaction): LPI => PI
15. bcb3c (biochemical reaction): PE-Me2 => PC
16. a80a9 (biochemical reaction): Choline => Choline-P
   catalyst: Chkb
17. fa2a7 (biochemical reaction): PG => LPG
18. ab14d (biochemical reaction): PE-Me => PE-Me2
19. bd479 (biochemical reaction): CL => LCL
20. edfce (biochemical reaction): Glycerol-3-P + Acyl-CoA => 1-acyl-LPA + CoA
   catalyst: Gpam
   PMID 25415055
21. b39d7 (biochemical reaction): CDP-Etn => Etn-P
   catalyst: Pcyt2
22. b60ad (biochemical reaction): CDP-DAG => PGP
23. b4570 (biochemical reaction): PE => PA
24. a87fe (biochemical reaction): LCL => CL
25. d04d1 (biochemical reaction): Glycerol-3-P => 2-acyl-PA
   catalyst: Pnpla3
26. d9a0a (biochemical reaction): 1-acyl-LPA + Acyl-CoA => PA + CoA
   catalyst: f89c3
   PMID 25415055
27. d6cf7 (biochemical reaction): PA => CDP-DAG
   catalyst: Cds1
   PMID 25415055
28. bc274 (biochemical reaction): PC => PA + Choline
   catalyst: Pld1
29. id56263d38 (biochemical reaction): CDP-DAG => PG
   PMID 25415055
30. e3da9 (biochemical reaction): LPC => PC
31. id9cbda44d (biochemical reaction): PC => PE
   PMID 25415055
32. a10e4 (biochemical reaction): LPG => PG
33. dc867 (biochemical reaction): PE => PE-Me
   catalyst: Pemt
34. b3e27 (biochemical reaction): PS => LPS
35. c2905 (biochemical reaction): Choline-P => CDP-Choline
   catalyst: Pcyt1a
36. fdb13 (biochemical reaction): DAG + CDP-Choline => PC
   catalyst: Chpt1
   PMID 25415055
37. b6cd1 (biochemical reaction): LPE => PE
38. a47ba (biochemical reaction): TAG => DAG
   catalyst: Pnpla2
39. bf341 (biochemical reaction): DAG => TAG
   catalyst: c58bf
40. ce306 (biochemical reaction): 2-acyl-PA => PA
41. c23fe (biochemical reaction): PGP => PG
42. b04b9 (biochemical reaction): CDP-DAG => PI
   catalyst: Cdipt
   PMID 25415055
43. e7004 (biochemical reaction): PC => PS
   catalyst: Ptdss1
   PMID 25415055

This is WP4345 (SBML model, repository egonw/lipidmaps-wp-curation).

Publication: PMID 25415055, PMID 20923771

This pathway is inspired by the Lipidmaps>Glycerolipids and Glycerophospholipids Pathways expended pathway display [https://lipidmaps.org/pathway/pathways_maps]. Glycerolipids are composed of mono-, di-, and tri-substituted glycerols, which all function as energy storage. Glycerophospholipids are also based on glycerol phospholipids, and serve as the main component of biological membranes.
[-:-] Miriam data (PUBMED: 25415055) for d9a0a already exists. Ignoring... [-:-] Miriam data (PUBMED: 25415055) for d9a0a already exists. Ignoring... [-:-] Miriam data (PUBMED: 25415055) for edfce already exists. Ignoring... [-:-] Miriam data (PUBMED: 25415055) for edfce already exists. Ignoring...